Organism: Shewanella pealeana (strain ATCC 700345 / ANG-SQ1)

Sub-pathway: pyridoxine 5'-phosphate from D-erythrose 4-phosphate
Step 1 of 5: D-erythrose-4-phosphate dehydrogenase, gene epd (Spea_0789), UniProt A8H0M9, EC 1.2.1.72
  D-erythrose 4-phosphate + NAD(+) + H2O = 4-phospho-D-erythronate + NADH + 2 H(+) [RHEA:12056]
  Location: Cytoplasm
  Function: Catalyzes the NAD-dependent conversion of D-erythrose 4-phosphate to 4-phosphoerythronate.
  Evidence for the pathway: by sequence model
Step 3 of 5: Phosphoserine aminotransferase, gene serC (Spea_2069), UniProt A8H4A2, EC 2.6.1.52
  O-phospho-L-serine + 2-oxoglutarate = 3-phosphooxypyruvate + L-glutamate [RHEA:14329]
  4-(phosphooxy)-L-threonine + 2-oxoglutarate = (R)-3-hydroxy-2-oxo-4-phosphooxybutanoate + L-glutamate [RHEA:16573]
  Cofactors: pyridoxal 5'-phosphate
  Location: Cytoplasm
  Function: Catalyzes the reversible conversion of 3-phosphohydroxypyruvate to phosphoserine and of 3-hydroxy-2-oxo-4-phosphonooxybutanoate to phosphohydroxythreonine.
  Evidence for the pathway: by sequence model

Pathway: pyridoxine 5'-phosphate biosynthesis (cofactor biosynthesis) in Shewanella pealeana (strain ATCC 700345 / ANG-SQ1).
